Staphyloxanthin biosynthesis in Staphylococcus aureus (strain COL)

Class: Carotenoid biosynthesis

Sub-pathway: staphyloxanthin from farnesyl diphosphate
Step 1 of 5: 4,4'-diapophytoene synthase, gene crtM (SACOL2577), UniProt Q5HCY8, EC 2.5.1.96
  2 (2E,6E)-farnesyl diphosphate = 15-cis-4,4'-diapophytoene + 2 diphosphate [RHEA:31547]
  Cofactors: Mg(2+)
  Evidence for the pathway: by similarity
Step 2 of 5: 4,4'-diapophytoene desaturase (4,4'-diaponeurosporene-forming), gene crtN (SACOL2576), UniProt Q5HCY9, EC 1.3.8.-
  15-cis-4,4'-diapophytoene + 3 FAD + 3 H(+) = all-trans-4,4'-diaponeurosporene + 3 FADH2 [RHEA:42800]
  Function: Involved in the biosynthesis of the yellow-orange carotenoid staphyloxanthin, which plays a role in the virulence via its protective function against oxidative stress. Catalyzes three successive dehydrogenation reactions that lead to the introduction of three double bonds into 4,4'-diapophytoene (dehydrosqualene), with 4,4'-diapophytofluene and 4,4'-diapo-zeta-carotene as intermediates, and 4,4'-diaponeurosporene (the major deep-yellow pigment in staphylococci strains) as the end product.
  Evidence for the pathway: by similarity
Step 3 of 5: 4,4'-diaponeurosporene oxygenase, gene crtP (SACOL2579), UniProt Q5HCY6, EC 1.14.99.-
  all-trans-4,4'-diaponeurosporene + 2 AH2 + 2 O2 = 4,4'-diaponeurosporenal + 2 A + 3 H2O [RHEA:56104]
  Cofactors: FAD
  Function: Involved in the biosynthesis of the yellow-orange carotenoid staphyloxanthin, which plays a role in the virulence via its protective function against oxidative stress. Catalyzes the oxidation of the terminal methyl side group of 4,4'-diaponeurosporene to form 4,4'-diaponeurosporen-4-al.
  Evidence for the pathway: by similarity
Step 4 of 5: 4,4'-diaponeurosporenoate glycosyltransferase, gene crtQ (SACOL2578), UniProt Q5HCY7, EC 2.4.1.-
  Location: Cell membrane; Multi-pass membrane protein
  Function: Catalyzes the glycosylation of 4,4'-diaponeurosporenoate, i.e. the esterification of glucose at the C1'' position with the carboxyl group of 4,4'-diaponeurosporenic acid, to form glycosyl-4,4'-diaponeurosporenoate. This is a step in the biosynthesis of staphyloxanthin, an orange pigment present in most staphylococci strains (By similarity).
Step 5 of 5: Glycosyl-4,4'-diaponeurosporenoate acyltransferase, gene crtO (SACOL2580), UniProt Q5HCY5, EC 2.3.1.-
  Location: Cell membrane; Single-pass membrane protein
  Function: Catalyzes the acylation of glycosyl-4,4'-diaponeurosporenoate, i.e. the esterification of glucose at the C6'' position with the carboxyl group of the C(15) fatty acid 12-methyltetradecanoic acid, to yield staphyloxanthin. This is the last step in the biosynthesis of this orange pigment, present in most staphylococci strains (By similarity).
